RSBN1
Organism: Homo sapiens
Identifier: Q5VWQ0
Protein name: Lysine-specific demethylase 9

Regulation collected from pathway and interaction resources:
1. PRKACA (cAMP-dependent protein kinase catalytic subunit alpha) acts on RSBN1 [HPRD, PhosphoPoint; PMID 14724137]
2. Signalling regulators without a cited paper, each activates RSBN1: GSK3A, GSK3B [Wang]
3. AR (Androgen receptor) regulates transcription of RSBN1 [HTRIdb; PMID 20610535]
4. FOXP3 (Forkhead box protein P3) regulates transcription of RSBN1 [HTRIdb; PMID 20554955]

Intercellular roles and location: intracellular